Regulon: HexR regulon
Organism: Psychromonas ingrahamii 37
Source: RegPrecise 3
Regulator type: Transcription factor
Regulation mode: repressor (activator)
Size: 19 genes in 11 operons
Method: comparative genomics reconstruction; positions are relative to the first gene's start codon
Biological process: Central carbohydrate metabolism
Effector: 2-keto-3-deoxy-6-phosphogluconate
Regulator family: RpiR
Regulator locus tag: Ping_2360
Regulog: HexR - Psychromonadaceae/Aeromonadales

Regulated operons:
- ptsH-ptsI-crr. Site: AGGTGATAAAATAACAA at -46 (score 4.1). Genes: ptsH (Ping_2439): Phosphocarrier protein of PTS system; ptsI (Ping_2440): Phosphoenolpyruvate-protein phosphotransferase of PTS system (EC 2.7.3.9); crr (Ping_2441): PTS system, glucose-specific IIA component (EC 2.7.1.69).
- ppc. Site: ATGTAGTTTTATTACTA at -30 (score 4.5). Genes: ppc (Ping_0226): Phosphoenolpyruvate carboxylase (EC 4.1.1.31).
- focA-pflB-pflA. Site: ATGTAATAAAATTACAA at -105 (score 5.3). Genes: focA (Ping_3306): Formate efflux transporter (TC 2.A.44 family); pflB (Ping_3307): Pyruvate formate-lyase (EC 2.3.1.54); pflA (Ping_3308): Pyruvate formate-lyase activating enzyme (EC 1.97.1.4).
- glk. Sites: TTGGAATAAAACAACAT at -169 (score 4.7); ATGTCATTTTATTACAA at -107 (score 4.7). Genes: glk (Ping_2359): Glucokinase (EC 2.7.1.2).
- hexR-pykA. Sites: TTGTAATAAAATGACAT at -202 (score 4.7); ATGTTGTTTTATTCCAA at -140 (score 4.7). Genes: hexR (Ping_2360): Central carbohydrate metabolism transcription regulator HexR, RpiR family; pykA (Ping_2361): Pyruvate kinase (EC 2.7.1.40).
- ackA-pta. Site: TTGTCATTTAATTACAT at -132 (score 4.8). Genes: ackA (Ping_3311): Acetate kinase (EC 2.7.2.1); pta (Ping_3312): Phosphate acetyltransferase (EC 2.3.1.8).
- tpiA. Site: TTTTAATTTTATAACAA at -31 (score 4.7). Genes: tpiA (Ping_2199): Triosephosphate isomerase (EC 5.3.1.1).
- gapA. Site: GTGTAATTTAATTACAA at -203 (score 5). Genes: gapA (Ping_2367): NAD-dependent glyceraldehyde-3-phosphate dehydrogenase (EC 1.2.1.12).
- grcA. Site: TTGTAACTTTATTACAT at -48 (score 5.2). Genes: grcA (Ping_1282): Autonomous glycyl radical cofactor.
- mtlA-mtlD-mtlR. Site: GTGTAATAAAATTACAG at -403 (score 4.6). Genes: mtlA (Ping_0088): PTS system, mannitol-specific IIC component (EC 2.7.1.69) / PTS system, mannitol-specific IIB component (EC 2.7.1.69) / PTS system, mannitol-specific IIA component (EC 2.7.1.69); mtlD (Ping_0089): Mannitol-1-phosphate 5-dehydrogenase (EC 1.1.1.17); mtlR (Ping_0090): Mannitol operon repressor.
- mtlA. Site: GTGTAATAAAATTACAT at -402 (score 4.7). Genes: mtlA (Ping_0985): PTS system, mannitol-specific IIC component (EC 2.7.1.69) / PTS system, mannitol-specific IIB component (EC 2.7.1.69) / PTS system, mannitol-specific IIA component (EC 2.7.1.69).
